# 5-exo-hydroxycamphor dehydrogenase
EC 1.1.1.327
Class: Oxidoreductases > Acting on the CH-OH group of donors > With NAD+ or NADP+ as acceptor
Systematic name: 5-exo-hydroxycamphor:NAD+ oxidoreductase
Also called: F-dehydrogenase; FdeH

[Reaction]
* 5-exo-hydroxycamphor + NAD+ = bornane-2,5-dione + NADH + H+

[Reactions in KEGG]
* (-)-3-exo-Hydroxycamphor + NAD+ <=> (-)-Bornane-2,5-dione + NADH + H+ (R13093)
* (+)-exo-5-Hydroxycamphor + NAD+ <=> (+)-Bornane-2,5-dione + NADH + H+ (R10021)

[Substrates]
* 5-exo-hydroxycamphor; NAD+

[Products]
* bornane-2,5-dione; NADH; H+

[Pathways]
* Pinene, camphor and geraniol degradation (map00907)
* Microbial metabolism in diverse environments (map01120)

[Comment]
* Contains Zn2+. Isolated from Pseudomonas putida, and involved in degradation of (+)-camphor.

[Orthologs]
* 5-exo-hydroxycamphor dehydrogenase (camD, K19649)

[History]
* EC 1.1.1.327 created 2012

[References]
* Rheinwald JG et al. A transmissible plasmid controlling camphor oxidation in Pseudomonas putida. Proc Natl Acad Sci U S A 70:885-9 (1973) PMID:4351810
* Koga H et al. Cloning and nucleotide sequences of NADH-putidaredoxin reductase gene (camA) and  putidaredoxin gene (camB) involved in cytochrome P-450cam hydroxylase of Pseudomonas putida. J Biochem 106:831-6 (1989) PMID:2613690
* Aramaki H et al. Complete nucleotide sequence of the 5-exo-hydroxycamphor dehydrogenase gene on the CAM plasmid of Pseudomonas putida (ATCC 17453). Biochim Biophys Acta 1174:91-4 (1993) PMID:8334169
